enviPath rule Bisphenol A derivative > 1,2-bis(4-Hydroxyphenyl)-2-propanol derivative: [#6:2]([H])([H])([H])[C:1]([#6:16])([c:10]1[c:13][c:14](-[!#9!#17!#35!#53:19])[c:15](-[#8:17]([H]))[c:11](-[!#9!#17!#35!#53:20])[c:12]1)[c:4]1[c:8][c:7](-[!#9!#17!#35!#53:21])[c:6](-[#8:18]([H]))[c:5](-[!#9!#17!#35!#53:22])[c:9]1>>[#6:16][C:1]([#8]([H]))([#6:2]([H])([H])-[c:4]1[c:8][c:7](-[!#9!#17!#35!#53:21])[c:6](-[#8:18]([H]))[c:5](-[!#9!#17!#35!#53:22])[c:9]1)[c:10]1[c:12][c:11](-[!#9!#17!#35!#53:20])[c:15](-[#8:17]([H]))[c:14](-[!#9!#17!#35!#53:19])[c:13]1

[#6:2]([H])([H])([H])[C:1]([#6:16])([c:10]1[c:13][c:14](-[!#9!#17!#35!#53:19])[c:15](-[#8:17]([H]))[c:11](-[!#9!#17!#35!#53:20])[c:12]1)[c:4]1[c:8][c:7](-[!#9!#17!#35!#53:21])[c:6](-[#8:18]([H]))[c:5](-[!#9!#17!#35!#53:22])[c:9]1
[#6:16][C:1]([#8]([H]))([#6:2]([H])([H])-[c:4]1[c:8][c:7](-[!#9!#17!#35!#53:21])[c:6](-[#8:18]([H]))[c:5](-[!#9!#17!#35!#53:22])[c:9]1)[c:10]1[c:12][c:11](-[!#9!#17!#35!#53:20])[c:15](-[#8:17]([H]))[c:14](-[!#9!#17!#35!#53:19])[c:13]1